Organism: Streptococcus gordonii
Specific function: May bind sialic acid residues of salivary agglutinin (SAG) in a calcium-dependent reaction. The interaction of SAG with its receptor in various oral streptococci modulate bacterial colonization of oral tissue and is associated with reduced levels of dental caries.
Domains: Gram_pos_anchor (PF00746), Adhesin_P1_N (PF18652), AgI_II_C2 (PF17998), Antigen_C (PF16364), GbpC (PF08363), Strep_SA_rep (PF06696)

## Gene Ontology
Cellular component: cell wall; extracellular region
Molecular function: metal ion binding

## References
PMID 2185241, PMID 8733238, PMID 8366515, PMID 11083792

Protein: Agglutinin receptor (gene SSPB, UniProt P16952, HMDBP14221); also called SSP-5